OptFlux repository model iVS941: Chlorocyclohexane and chlorobenzene degradation
Organism: Methanosarcina acetivorans C2A
1 reaction and 1 gene.
The model file names no subsystems; reactions are grouped by the subsystem or pathway that their identifiers have in BiGG, VMH, KEGG or MetaCyc, so a group may be only a fragment of its pathway.

1. 4 Carboxymethylenebut 2 en 4 olide lactonohydrolase
   cis 4 Carboxymethylenebut 2 en 4 olide + H2O <=> 2 Maleylacetate  (cytosol)
   Genes: MA_RS20465 [MA3920]